3-Dehydroquinate Biosynthesis

ModelSEED biochemistry holds 8 reactions in this class.

Broader classes: Chorismate Biosynthesis; Aromatic Compound Biosynthesis

Pathways whose reactions all fall in this class (2):
- 3-dehydroquinate biosynthesis I (2 reactions)
- 3-dehydroquinate biosynthesis II (archaea) (6 reactions)